U11/U12 small nuclear ribonucleoprotein 31 kDa protein
KEGG ortholog K13154
Symbol: ZCRB1

Functional classification:
- KEGG Orthology (KO) > Brite Hierarchies > Protein families: genetic information processing > Spliceosome
- Spliceosome > Other splicing related proteins > Minor spliceosome components > Minor spliceosome specific factors

Genes in model organisms:
- Homo sapiens (human): ZCRB1
- Mus musculus (house mouse): Zcrb1
- Arabidopsis thaliana (thale cress): U11/U12-31K
- Rattus norvegicus (rat): Zcrb1
- Danio rerio (zebrafish): zcrb1
- Oryza sativa japonica (Japanese rice): 4347779

References:
- Wang H et al. Isolation, expression, and characterization of the human ZCRB1 gene mapped to 12q12. Genomics 89:59-69 (2007) doi:10.1016/j.ygeno.2006.07.009
- Kim WY et al. The Arabidopsis U12-type spliceosomal protein U11/U12-31K is involved in U12 intron splicing via RNA chaperone activity and affects plant development. Plant Cell 22:3951-62 (2010) doi:10.1105/tpc.110.079103
